Type: peptide

Targets:
NTS1 receptor [NTSR1] (agonist, full agonist; pKi 5.7; human; PMID 11723247)
NTS2 receptor [NTSR2] (agonist, full agonist; pKi 7.2; human; PMID 11723247)

Ligand: JMV2004